YNCP0010W (SGD:S000006628)
Organism: Saccharomyces cerevisiae S288C
Type: Gene Ontology causal activity model

Annotated activities:
- YNCP0010W acts in translational elongation [PMID 9023104]
- YNCP0010W acts in mitochondrial translation [PMID 17560369]
- YNCP0010W has triplet codon-amino acid adaptor activity [PMID 9023104]
Other statements:
- YNCP0010W (located in cytosol) [PMID 8915539]
- YNCP0010W (located in mitochondrion) [PMID 8915539]